Pathway: 7,8-dihydroneopterin triphosphate biosynthesis
Organism: Idiomarina loihiensis (strain ATCC BAA-735 / DSM 15497 / L2-TR)

Class: Cofactor biosynthesis

Sub-pathway: 7,8-dihydroneopterin triphosphate from GTP
Step 1 of 1: GTP cyclohydrolase FolE2, gene folE2 (IL0489), UniProt Q5R041, EC 3.5.4.16
  GTP + H2O = 7,8-dihydroneopterin 3'-triphosphate + formate + H(+) [RHEA:17473]
  Function: Converts GTP to 7,8-dihydroneopterin triphosphate.
  Evidence for the pathway: by sequence model
